A lipid-related gene of Macaca mulatta (LIPID MAPS Proteome Database).

KEGG pathways: Alzheimer's disease; Calcium signaling pathway; cGMP-PKG signaling pathway; Cholinergic synapse; Dopaminergic synapse; Estrogen signaling pathway; Gap junction; Gastric acid secretion; Glutamatergic synapse; GnRH signaling pathway; Inflammatory mediator regulation of TRP channels; Long-term depression; Long-term potentiation; Oocyte meiosis; Oxytocin signaling pathway; Pancreatic secretion; Phosphatidylinositol signaling system; Platelet activation; Proteoglycans in cancer; Retrograde endocannabinoid signaling; Salivary secretion; Serotonergic synapse; Thyroid hormone synthesis; Vascular smooth muscle contraction
GO function: inositol 1,4,5-trisphosphate-sensitive calcium-release channel activity (IEA)
GO component: endoplasmic reticulum (IEA); integral component of membrane (IEA)
Domains: Armadillo-type fold; Inositol 1,4,5-trisphosphate-binding protein receptor; Inositol 1,4,5-trisphosphate/ryanodine receptor; Ion transport domain; MIR_motif; RIH (RyR and IP3R Homology) domain; RyR/IP3R Homology associated domain; Ryanodine receptor-related

The entry described above is ITPR2, inositol 1,4,5-trisphosphate receptor, type 2 (Macaca mulatta).